# Plxdc1
Organism: Mus musculus
Protein name: Plexin domain-containing protein 1

Ligands in cell-cell communication lists:
- Serpinf1 (Pigment epithelium-derived factor): listed by ConnectomeDB2025, LIANA mouse consensus; inferred from the human pair; PMID 25535841